Organism: Homo sapiens
Location: Cell membrane; Single-pass type I membrane protein; Cell junction; desmosome
General function: Involved in calcium ion binding
Specific function: Component of intercellular desmosome junctions. Involved in the interaction of plaque proteins and intermediate filaments mediating cell-cell adhesion. May contribute to epidermal cell positioning (stratification) by mediating differential adhesiveness between cells that express different isoforms
Domains: Cadherin (PF00028), Cadherin_C (PF01049), Cadherin_pro (PF08758)

## Associated metabolites
Calcium

## Gene Ontology
Component: cell part; membrane; membrane part; intrinsic to membrane; integral to membrane; plasma membrane
Function: ion binding; cation binding; metal ion binding; binding; calcium ion binding
Process: cellular process; cell adhesion; cell-cell adhesion; homophilic cell adhesion

## References
PMID 15489334, PMID 16335952, PMID 16740002, PMID 2037591, PMID 17033975, PMID 18678517

Protein: Desmocollin-2 (gene DSC2, UniProt Q02487, HMDBP07656, locus 18q12.1); also called Cadherin family member 2, Desmocollin-3, Desmosomal glycoprotein II, Desmosomal glycoprotein III